Pathway figure: Potential mechanisms of hKLK1's protective effects on DMED
Paper: Human Tissue Kallikrein 1 Improves Erectile Dysfunction of Streptozotocin-Induced Diabetic Rats by Inhibition of Excessive Oxidative Stress and Activation of the PI3K/AKT/eNOS Pathway. Yang Luan, et al. Oxid Med Cell Longev. 2020;2020:6834236. PMC7066404, F9
Possible Homo sapiens genes, matched automatically to the figure's text: TGFB1, SMAD2, SMAD3, BAX

Caption: The potential mechanisms of hKLK1's protective effects on DMED. DM can activate RAGE/NADPH oxidase signaling to induce the generation of ROS. Subsequently, ROS promotes the apoptosis-related protein expression including Bax and cleaved Caspase3, activates the TGFβ1/smad2/3/CTGF signaling to induce the collagen IV expression, and inhibits the NO/cGMP pathway to increase the intracellular Ca2+ level in CSMC. By the catalysis of hKLK1, LMWK can be converted into BK and then inhibits RAGE/ROS and TGFβ1 expression and activates the PI3K/AKT/eNOS pathway to improve oxidative stress, apoptosis, fibrosis, and CSMC relaxation. hKLK1: human tissue kallikrein 1; DM: diabetes mellitus; DMED: DM-induced erectile dysfunction; BK: bradykinin; RAGE: receptor for advanced glycation end products; ROS: reactive oxygen species. LMWK: low-molecular-weight kininogen; BK: bradykinin; Bax: Bcl-2-associated X protein; PI3K: phosphatidylinositol 3-kinase; AKT: protein kinase B; eNOS: endothelial nitric oxide synthase; NO: nitric oxide; cGMP: cyclic guanosine monophosphate; TGFβ1: transforming growth factor-β1; CTGF: connective tissue growth factor; CSMC: cavernous smooth muscle cell.
